Pathway: dimethylallyl diphosphate biosynthesis
Organism: Arabidopsis thaliana (Mouse-ear cress)

Class: Isoprenoid biosynthesis

Sub-pathway: dimethylallyl diphosphate from (2E)-4-hydroxy-3-methylbutenyl diphosphate
Step 1 of 1: 4-hydroxy-3-methylbut-2-enyl diphosphate reductase, chloroplastic, gene ISPH (At4g34350), UniProt Q94B35, EC 1.17.7.4
  isopentenyl diphosphate + 2 oxidized [2Fe-2S]-[ferredoxin] + H2O = (2E)-4-hydroxy-3-methylbut-2-enyl diphosphate + 2 reduced [2Fe-2S]-[ferredoxin] + 2 H(+) [RHEA:24488] PMID:15863698
  dimethylallyl diphosphate + 2 oxidized [2Fe-2S]-[ferredoxin] + H2O = (2E)-4-hydroxy-3-methylbut-2-enyl diphosphate + 2 reduced [2Fe-2S]-[ferredoxin] + 2 H(+) [RHEA:24825] PMID:15863698
  Cofactors: [4Fe-4S] cluster
  Location: Plastid, chloroplast stroma
  Function: Enzyme of the plastid non-mevalonate pathway for isoprenoid biosynthesis that converts 1-hydroxy-2-methyl-2-(E)-butenyl 4-diphosphate into isopentenyl diphosphate (IPP) and dimethylallyl diphosphate (DMAPP). Is essential for chloroplast development.
  Evidence for the pathway: curator inference (PMID:15863698)

Sub-pathway: dimethylallyl diphosphate from isopentenyl diphosphate
Step 1 of 1: Isopentenyl-diphosphate Delta-isomerase I, chloroplastic, gene IPP1 (At5g16440), UniProt Q38929, EC 5.3.3.2
  isopentenyl diphosphate = dimethylallyl diphosphate [RHEA:23284]
  Cofactors: Mg(2+)
  Location: [Isoform 1]: Plastid, chloroplast. [Isoform 2]: Cytoplasm
Step 1 of 1: Isopentenyl-diphosphate Delta-isomerase II, chloroplastic, gene IPP2 (At3g02780), UniProt Q42553, EC 5.3.3.2
  isopentenyl diphosphate = dimethylallyl diphosphate [RHEA:23284]
  Cofactors: Mg(2+)
  Location: Plastid, chloroplast
  Function: Catalyzes the 1,3-allylic rearrangement of the homoallylic substrate isopentenyl (IPP) to its highly electrophilic allylic isomer, dimethylallyl diphosphate (DMAPP).
